Relations of Homo sapiens SHISA2 in Comparative Toxicogenomics Database, through Pathway Commons
Gene-to-gene relations here were derived automatically, often by joining two papers through a shared chemical. They need not mean that one gene acts on the other.

SHISA2 has its expression controlled by NOG [PMID 27188386].
SHISA2 is affected by 17beta-estradiol [PMID 19167446, 21185374]; 2,3,7,8-tetrachlorodibenzodioxine [PMID 33387578, 36370075]; 2-palmitoylglycerol [PMID 37199045]; 3,3',5,5'-tetrabromobisphenol A [PMID 33476716]; 4,4'-sulfonyldiphenol [PMID 25912373]; 5-aza-2'-deoxycytidine [PMID 23300844]; Arsenic [PMID 32525701]; Arsenic Trioxide [PMID 24356939]; Enterolactone [PMID 19167446]; N-methyl-4-phenylpyridinium [PMID 24810058, 28801915]; all-trans-retinoic acid [PMID 31600526]; aristolochic acid A [PMID 33212167]; arsenite(3-) [PMID 23974009]; benzo[a]pyrene [PMID 27901495, 32234424]; bis(2-ethylhexyl) phthalate [PMID 31163220]; bisphenol A [PMID 25181051, 25912373, 29718440]; carbamazepine [PMID 25979313]; cisplatin [PMID 23300844]; coumestrol [PMID 19167446]; dorsomorphin [PMID 27188386]; doxorubicin [PMID 29803840]; entinostat [PMID 26272509]; flame retardant [PMID 27219277]; hydralazine [PMID 17183730]; iron dichloride [PMID 35984750].
SHISA2 is affected by methylarsonous acid [PMID 23487506]; methylmercury chloride [PMID 28001369]; ochratoxin A [PMID 24356939]; panobinostat [PMID 27188386]; phenylmercury acetate [PMID 26272509, 27188386]; potassium chromate [PMID 22714537]; raloxifene hydrochloride [PMID 21185374]; sirolimus [PMID 24356939]; sodium arsenite [PMID 28589171]; temozolomide [PMID 31758290]; thapsigargin [PMID 29453283]; trichostatin A [PMID 24935251, 26272509, 27188386]; valproic acid [PMID 17183730, 23179753, 24383497, 24935251, 25979313, 26272509 and 2 more].